Possible Mus musculus genes, matched automatically to the figure's text: Txnip, ci, Bdh1, Cpt2

Caption: TXNIP deficiency disrupts mitochondrial fuel selection. During periods of carbohydrate deprivation, up-regulation of TXNIP serves to limit glucose transport into skeletal muscle and promote mitochondrial oxidation of alternative fuels. TXNIP deficiency enhances glucose uptake and flux through both glycolysis and the pentose phosphate pathway. Despite this shift to glycolytic metabolism, respiratory function of the ETC remains intact, thereby permitting transfer of glucose-derived NADH to complex I via the malate/aspartate shuttle. Diminished protein expression and activities of specific mitochondrial dehydrogenase enzymes lowers muscle capacity for oxidizing lactate, fatty acid, amino acid, and ketones, thus disrupting adaptive mitochondrial fuel switching in response to starvation and exercise. Key: metabolites affected by TXNIP deficiency are indicated in red (increased) and blue (decreased). Abbreviations: AcAc, acetoacetate; α-KG, α-ketoglutarate dehydrogenase; AST, apartate aminotransferase; BHB, β-hydroxybutyrate; BDH1, β-hydroxybutyrate dehydrogenase; CACT, carnitine acylcarnitine translocase; CPT1 and CPT2, carnitine palmitoyltransferase 1 and 2; DHAP, dihydroxyacetone phosphate; G-6-P, glucose 6-phosphate; GDH, glutamate dehydrogenase; GPx, glutathione peroxidase; ICD3, NAD+-dependent isocitrate dehydrogenase; LCAC, long chain acylcarnitine; LCFA-CoA, long chain fatty acid acyl-CoA; LDH1, lactate dehydrogenase 1; LDH5, lactate dehydrogenase 5; MDH, malate dehydrogenase; NOX, NADPH oxidase; PDH, pyruvate dehydrogenase; PPP, pentose phosphate pathway.
Paper: Targeted Metabolomics Connects Thioredoxin-interacting Protein (TXNIP) to Mitochondrial Fuel Selection and Regulation of Specific Oxidoreductase Enzymes in Skeletal Muscle. Karen L. DeBalsi, et al. J Biol Chem. 2014 Mar 21;289(12):8106-8120. PMC3961642, F8
Pathway figure: TXNIP deficiency disrupts mitochondrial fuel selection
